Organism: Homo sapiens

Regulation collected from pathway and interaction resources:
1. SMARCA4 (SWI/SNF-related matrix-associated actin-dependent regulator of chromatin subfamily A member 4) regulates transcription of [this gene product] [PAZAR; PMID 19505939]

Intercellular roles and location: intracellular

Target: TPRG1L
Identifier: Q5T0D9
Protein name: Tumor protein p63-regulated gene 1-like protein